SMARCA1: pathway-derived functional interactions
Reactome functional interaction network. Organism: Homo sapiens.

SMARCA1 acts on [catalysis, same complex, shared input] TCF7L1, TCF7L2.
SMARCA1 acts on [catalysis] AXIN1, CCND1, EN1, EN2, MMP7, MYC, MYCL, MYCN, PPARD, TBXT.
SMARCA1 is acted on by [expression control] FOXA1, FOXA2.
SMARCA1 is functionally linked, without direction, to [same complex, shared input] BCL9, CREBBP, CTNNB1, EP300, LEF1, PYGO1, PYGO2, SMAD1, SMAD4.